One subsystem of iECIAI1_1343, a genome-scale metabolic model of Escherichia coli IAI1: 292 reactions and 9 genes (part 1 of 2).
The model file names no subsystems; reactions are grouped by the subsystem or pathway that their identifiers have in BiGG, VMH, KEGG or MetaCyc, so a group may be only a fragment of its pathway.

- (R)-Propane-1,2-diol [extracellular space] ⇌ (R)-Propane-1,2-diol [periplasm]. (R)-Propane-1,2-diol transport via diffusion (extracellular to periplasm), encoded by phoE [ECIAI1_0280] or ompF [ECIAI1_0970] or ompN [ECIAI1_1376] or ompC [ECIAI1_2299].
- (S)-Propane-1,2-diol [extracellular space] ⇌ (S)-Propane-1,2-diol [periplasm]. (S)-Propane-1,2-diol transport via diffusion (extracellular to periplasm), encoded by phoE [ECIAI1_0280] or ompF [ECIAI1_0970] or ompN [ECIAI1_1376] or ompC [ECIAI1_2299].
- 2',3'-Cyclic AMP [extracellular space] ⇌ 2',3'-Cyclic AMP [periplasm]. 23cAMP transport via diffusion (extracellular to periplasm), encoded by phoE [ECIAI1_0280] or ompF [ECIAI1_0970] or ompN [ECIAI1_1376] or ompC [ECIAI1_2299].
- 2',3'-Cyclic CMP [extracellular space] ⇌ 2',3'-Cyclic CMP [periplasm]. 23cCMP transport via diffusion (extracellular to periplasm), encoded by phoE [ECIAI1_0280] or ompF [ECIAI1_0970] or ompN [ECIAI1_1376] or ompC [ECIAI1_2299].
- 2',3'-Cyclic GMP [extracellular space] ⇌ 2',3'-Cyclic GMP [periplasm]. 23cGMP transport via diffusion (extracellular to periplasm), encoded by phoE [ECIAI1_0280] or ompF [ECIAI1_0970] or ompN [ECIAI1_1376] or ompC [ECIAI1_2299].
- 2',3'-Cyclic UMP [extracellular space] ⇌ 2',3'-Cyclic UMP [periplasm]. 23cUMP transport via diffusion (extracellular to periplasm), encoded by phoE [ECIAI1_0280] or ompF [ECIAI1_0970] or ompN [ECIAI1_1376] or ompC [ECIAI1_2299].
- 2,3-diaminopropionate [extracellular space] ⇌ 2,3-diaminopropionate [periplasm]. 2,3-diaminopropionate transport via diffusion, encoded by phoE [ECIAI1_0280] or ompF [ECIAI1_0970] or ompN [ECIAI1_1376] or ompC [ECIAI1_2299].
- 3,4-Dihydroxyphenylacetaldehyde [extracellular space] ⇌ 3,4-Dihydroxyphenylacetaldehyde [periplasm]. Dihydroxyphenylacetaldehyde transport via diffusion (extracellular to periplasm), encoded by phoE [ECIAI1_0280] or ompF [ECIAI1_0970] or ompN [ECIAI1_1376] or ompC [ECIAI1_2299].
- 3 AMP C10H12N5O7P [extracellular space] ⇌ 3 AMP C10H12N5O7P [periplasm]. 3AMP transport via diffusion (extracellular to periplasm), encoded by phoE [ECIAI1_0280] or ompF [ECIAI1_0970] or ompN [ECIAI1_1376] or ompC [ECIAI1_2299].
- 3 CMP C9H12N3O8P [extracellular space] ⇌ 3 CMP C9H12N3O8P [periplasm]. 3CMP transport via diffusion (extracellular to periplasm), encoded by phoE [ECIAI1_0280] or ompF [ECIAI1_0970] or ompN [ECIAI1_1376] or ompC [ECIAI1_2299].
- Meso-2,6-Diaminoheptanedioate [extracellular space] ⇌ Meso-2,6-Diaminoheptanedioate [periplasm]. Meso-2,6-Diaminoheptanedioate transport via diffusion (extracellular to periplasm), encoded by phoE [ECIAI1_0280] or ompF [ECIAI1_0970] or ompN [ECIAI1_1376] or ompC [ECIAI1_2299].
- Guanosine 3 phosphate C10H12N5O8P [extracellular space] ⇌ Guanosine 3 phosphate C10H12N5O8P [periplasm]. 3GMP transport via diffusion (extracellular to periplasm), encoded by ompF [ECIAI1_0970] or ompN [ECIAI1_1376] or ompC [ECIAI1_2299] or phoE [ECIAI1_0280].
- 3-Hydroxypropanoate [extracellular space] ⇌ 3-Hydroxypropanoate [periplasm]. 3-hydroxypropionate transport via diffusion (extracellular to periplasm), encoded by ompN [ECIAI1_1376] or ompF [ECIAI1_0970] or ompC [ECIAI1_2299] or phoE [ECIAI1_0280].
- L-alanine-D-glutamate-meso-2,6-diaminoheptanedioate [extracellular space] ⇌ L-alanine-D-glutamate-meso-2,6-diaminoheptanedioate [periplasm]. LalaDgluMdap (tripeptide) transport via diffusion (extracellular to periplasm), encoded by phoE [ECIAI1_0280] or ompF [ECIAI1_0970] or ompN [ECIAI1_1376] or ompC [ECIAI1_2299].
- 3 UMP C9H11N2O9P [extracellular space] ⇌ 3 UMP C9H11N2O9P [periplasm]. 3UMP transport via diffusion (extracellular to periplasm), encoded by phoE [ECIAI1_0280] or ompF [ECIAI1_0970] or ompN [ECIAI1_1376] or ompC [ECIAI1_2299].
- 4-Hydroxyphenylacetaldehyde [extracellular space] ⇌ 4-Hydroxyphenylacetaldehyde [periplasm]. 4-hydroxyphenylacetaldehyde transport via diffusion (extracellular to periplasm), encoded by phoE [ECIAI1_0280] or ompF [ECIAI1_0970] or ompN [ECIAI1_1376] or ompC [ECIAI1_2299].
- O-Acetyl-L-serine [extracellular space] ⇌ O-Acetyl-L-serine [periplasm]. O-Acetyl-L-serine transport via diffusion (extracellular to periplasm), encoded by ompN [ECIAI1_1376] or ompC [ECIAI1_2299] or phoE [ECIAI1_0280] or ompF [ECIAI1_0970].
- Acetate [extracellular space] ⇌ Acetate [periplasm]. Acetate transport via diffusion (extracellular to periplasm), encoded by phoE [ECIAI1_0280] or ompF [ECIAI1_0970] or ompN [ECIAI1_1376] or ompC [ECIAI1_2299].
- Adenine [extracellular space] ⇌ Adenine [periplasm]. Adenine transport via diffusion (extracellular to periplasm), encoded by phoE [ECIAI1_0280] or ompF [ECIAI1_0970] or ompN [ECIAI1_1376] or ompC [ECIAI1_2299].
- L-alanine-D-glutamate-meso-2,6-diaminoheptanedioate-D-alanine [extracellular space] ⇌ L-alanine-D-glutamate-meso-2,6-diaminoheptanedioate-D-alanine [periplasm]. LalaDgluMdapDala (pentapeptide) transport via diffusion (extracellular to periplasm), encoded by phoE [ECIAI1_0280] or ompF [ECIAI1_0970] or ompN [ECIAI1_1376] or ompC [ECIAI1_2299].
- D-Alanyl-D-alanine [extracellular space] ⇌ D-Alanyl-D-alanine [periplasm]. D-alanyl-D-alanine (DalaDala) transport via diffusion (extracellular to periplasm), encoded by phoE [ECIAI1_0280] or ompF [ECIAI1_0970] or ompN [ECIAI1_1376] or ompC [ECIAI1_2299].
- 5-Dehydro-D-gluconate [extracellular space] ⇌ 5-Dehydro-D-gluconate [periplasm]. 5-Dehydro-D-gluconate transport via diffusion (extracellular to periplasm), encoded by phoE [ECIAI1_0280] or ompF [ECIAI1_0970] or ompC [ECIAI1_2299] or ompN [ECIAI1_1376].
- L-Alanine [extracellular space] ⇌ L-Alanine [periplasm]. L-alanine transport via diffusion (extracellular to periplasm), encoded by phoE [ECIAI1_0280] or ompF [ECIAI1_0970] or ompN [ECIAI1_1376] or ompC [ECIAI1_2299].
- 5-Methylthio-D-ribose [extracellular space] ⇌ 5-Methylthio-D-ribose [periplasm]. 5-Methylthio-D-ribose transport via proton diffusion (extracellular to periplasm), encoded by ompN [ECIAI1_1376] or ompF [ECIAI1_0970] or ompC [ECIAI1_2299] or phoE [ECIAI1_0280].
- Allantoin [extracellular space] ⇌ Allantoin [periplasm]. Allantoin transport via diffusion (extracellular to periplasm), encoded by phoE [ECIAI1_0280] or ompF [ECIAI1_0970] or ompN [ECIAI1_1376] or ompC [ECIAI1_2299].
- Agmatine [extracellular space] ⇌ Agmatine [periplasm]. Agmatine transport via diffusion (extracellular to periplasm), encoded by phoE [ECIAI1_0280] or ompF [ECIAI1_0970] or ompN [ECIAI1_1376] or ompC [ECIAI1_2299].
- D-Allose [extracellular space] ⇌ D-Allose [periplasm]. Allose transport via diffusion (extracellular to periplasm), encoded by phoE [ECIAI1_0280] or ompF [ECIAI1_0970] or ompN [ECIAI1_1376] or ompC [ECIAI1_2299].
- 2-Oxoglutarate [extracellular space] ⇌ 2-Oxoglutarate [periplasm]. Alpha-ketoglutarate transport via diffusion (extracellular to periplasm), encoded by phoE [ECIAI1_0280] or ompF [ECIAI1_0970] or ompN [ECIAI1_1376] or ompC [ECIAI1_2299].
- L-Arabinose [extracellular space] ⇌ L-Arabinose [periplasm]. L-arabinose transport via diffusion (extracellular to periplasm), encoded by phoE [ECIAI1_0280] or ompF [ECIAI1_0970] or ompN [ECIAI1_1376] or ompC [ECIAI1_2299].
- AMP C10H12N5O7P [extracellular space] ⇌ AMP C10H12N5O7P [periplasm]. AMP transport via diffusion (extracellular to periplasm), encoded by ompC [ECIAI1_2299] or ompF [ECIAI1_0970] or ompN [ECIAI1_1376] or phoE [ECIAI1_0280].
- N-Acetyl-D-glucosamine(anhydrous)N-Acetylmuramic acid [extracellular space] ⇌ N-Acetyl-D-glucosamine(anhydrous)N-Acetylmuramic acid [periplasm]. GlcNAc-anhMurNAc transport via diffusion (extracellular to periplasm), encoded by phoE [ECIAI1_0280] or ompF [ECIAI1_0970] or ompN [ECIAI1_1376] or ompC [ECIAI1_2299].
- L-Arginine [extracellular space] ⇌ L-Arginine [periplasm]. L-arginine transport via diffusion (extracellular to periplasm), encoded by phoE [ECIAI1_0280] or ompF [ECIAI1_0970] or ompN [ECIAI1_1376] or ompC [ECIAI1_2299].
- L-Ascorbate [extracellular space] ⇌ L-Ascorbate [periplasm]. L-ascorbate transport via diffusion (extracellular to periplasm), encoded by phoE [ECIAI1_0280] or ompF [ECIAI1_0970] or ompN [ECIAI1_1376] or ompC [ECIAI1_2299].
- L-Asparagine [extracellular space] ⇌ L-Asparagine [periplasm]. L-asparagine transport via diffusion (extracellular to periplasm), encoded by phoE [ECIAI1_0280] or ompF [ECIAI1_0970] or ompN [ECIAI1_1376] or ompC [ECIAI1_2299].
- Arsenite [extracellular space] ⇌ Arsenite [periplasm]. Arsenite transport via diffusion (extracellular to periplasm), encoded by phoE [ECIAI1_0280] or ompF [ECIAI1_0970] or ompN [ECIAI1_1376] or ompC [ECIAI1_2299].
- L-Aspartate [extracellular space] ⇌ L-Aspartate [periplasm]. L-aspartate transport via diffusion (extracellular to periplasm), encoded by phoE [ECIAI1_0280] or ompF [ECIAI1_0970] or ompN [ECIAI1_1376] or ompC [ECIAI1_2299].
- Beta-Alanine [extracellular space] ⇌ Beta-Alanine [periplasm]. Beta-alanine transport via diffusion (extracellular to periplasm), encoded by phoE [ECIAI1_0280] or ompF [ECIAI1_0970] or ompN [ECIAI1_1376] or ompC [ECIAI1_2299].
- Arbutin C12H16O7 [extracellular space] → Arbutin C12H16O7 [periplasm]. Arbutin transport via diffusion (extracellular to periplasm), encoded by ompC [ECIAI1_2299] or ompN [ECIAI1_1376] or phoE [ECIAI1_0280] or ompF [ECIAI1_0970].
- Biotin [extracellular space] ⇌ Biotin [periplasm]. Biotin transport via diffusion (extracellular to periplasm), encoded by ompC [ECIAI1_2299] or ompN [ECIAI1_1376] or phoE [ECIAI1_0280] or ompF [ECIAI1_0970].
- Butanesulfonate [extracellular space] ⇌ Butanesulfonate [periplasm]. Butanesulfonate transport via diffusion (extracellular to periplasm), encoded by phoE [ECIAI1_0280] or ompF [ECIAI1_0970] or ompN [ECIAI1_1376] or ompC [ECIAI1_2299].
- Butyrate (n-C4:0) [extracellular space] ⇌ Butyrate (n-C4:0) [periplasm]. Butyrate transport via diffusion (extracellular to periplasm), encoded by phoE [ECIAI1_0280] or ompF [ECIAI1_0970] or ompN [ECIAI1_1376] or ompC [ECIAI1_2299].
- 4-Aminobutanoate [extracellular space] ⇌ 4-Aminobutanoate [periplasm]. 4-aminobutyrate transport via diffusion (extracellular to periplasm), encoded by phoE [ECIAI1_0280] or ompF [ECIAI1_0970] or ompN [ECIAI1_1376] or ompC [ECIAI1_2299].
- Cadmium [extracellular space] ⇌ Cadmium [periplasm]. Cadmium (Cd+2) transport via diffusion (extracellular to periplasm), encoded by phoE [ECIAI1_0280] or ompF [ECIAI1_0970] or ompN [ECIAI1_1376] or ompC [ECIAI1_2299].
- Calcium [extracellular space] ⇌ Calcium [periplasm]. Calcium (Ca+2) transport via diffusion (extracellular to periplasm) (EC 3.6.3.8), encoded by phoE [ECIAI1_0280] or ompF [ECIAI1_0970] or ompN [ECIAI1_1376] or ompC [ECIAI1_2299].
- Acetoacetate [extracellular space] ⇌ Acetoacetate [periplasm]. Acetoacetate transport via diffusion (extracellular to periplasm), encoded by phoE [ECIAI1_0280] or ompF [ECIAI1_0970] or ompN [ECIAI1_1376] or ompC [ECIAI1_2299].
- Acetaldehyde [extracellular space] ⇌ Acetaldehyde [periplasm]. Acetaldehyde transport via diffusion (extracellular to periplasm), encoded by phoE [ECIAI1_0280] or ompF [ECIAI1_0970] or ompN [ECIAI1_1376] or ompC [ECIAI1_2299].
- Cys Gly C5H10N2O3S [extracellular space] ⇌ Cys Gly C5H10N2O3S [periplasm]. L-Cysteinylglycine transport via diffusion (extracellular to periplasm), encoded by phoE [ECIAI1_0280] or ompF [ECIAI1_0970] or ompN [ECIAI1_1376] or ompC [ECIAI1_2299].
- Choline C5H14NO [extracellular space] ⇌ Choline C5H14NO [periplasm]. Choline transport via diffusion (extracellular to periplasm), encoded by phoE [ECIAI1_0280] or ompF [ECIAI1_0970] or ompN [ECIAI1_1376] or ompC [ECIAI1_2299].
- N,N'-diacetylchitobiose [extracellular space] ⇌ N,N'-diacetylchitobiose [periplasm]. Chitobiose transport via diffusion (extracellular to periplasm), encoded by ompC [ECIAI1_2299] or ompF [ECIAI1_0970] or ompN [ECIAI1_1376] or phoE [ECIAI1_0280].
- Citrate [extracellular space] ⇌ Citrate [periplasm]. Citrate transport via diffusion (extracellular to periplasm), encoded by phoE [ECIAI1_0280] or ompF [ECIAI1_0970] or ompN [ECIAI1_1376] or ompC [ECIAI1_2299].
- D-Carnitine [extracellular space] ⇌ D-Carnitine [periplasm]. D-carnitine transport via diffusion (extracellular to periplasm), encoded by ompN [ECIAI1_1376] or ompC [ECIAI1_2299] or ompF [ECIAI1_0970] or phoE [ECIAI1_0280].
- L-Carnitine [extracellular space] ⇌ L-Carnitine [periplasm]. L-carnitine transport via diffusion (extracellular to periplasm), encoded by phoE [ECIAI1_0280] or ompF [ECIAI1_0970] or ompN [ECIAI1_1376] or ompC [ECIAI1_2299].
- Cytosine [extracellular space] ⇌ Cytosine [periplasm]. Cytosine transport via diffusion (extracellular to periplasm), encoded by phoE [ECIAI1_0280] or ompF [ECIAI1_0970] or ompN [ECIAI1_1376] or ompC [ECIAI1_2299].
- Chloride [extracellular space] ⇌ Chloride [periplasm]. Chloride (Cl-1) transport via diffusion (extracellular to periplasm), encoded by phoE [ECIAI1_0280] or ompF [ECIAI1_0970] or ompN [ECIAI1_1376] or ompC [ECIAI1_2299].
- CMP C9H12N3O8P [extracellular space] ⇌ CMP C9H12N3O8P [periplasm]. CMP transport via diffusion (extracellular to periplasm), encoded by phoE [ECIAI1_0280] or ompF [ECIAI1_0970] or ompN [ECIAI1_1376] or ompC [ECIAI1_2299].
- N-Acetyl-D-galactosamine 1-phosphate [extracellular space] ⇌ N-Acetyl-D-galactosamine 1-phosphate [periplasm]. N-acetyl-D-galactosamine 1-phosphate transport via diffusion (extracellular to periplasm), encoded by phoE [ECIAI1_0280] or ompF [ECIAI1_0970] or ompN [ECIAI1_1376] or ompC [ECIAI1_2299].
- Chloramphenicol [extracellular space] ⇌ Chloramphenicol [periplasm]. Chloramphenicol transport via diffusion (extracellular to periplasm), encoded by ompN [ECIAI1_1376] or ompC [ECIAI1_2299] or ompF [ECIAI1_0970] or phoE [ECIAI1_0280].
- CO2 [extracellular space] ⇌ CO2 [periplasm]. CO2 transport via diffusion (extracellular to periplasm), encoded by phoE [ECIAI1_0280] or ompF [ECIAI1_0970] or ompN [ECIAI1_1376] or ompC [ECIAI1_2299].
- Copper [extracellular space] ⇌ Copper [periplasm]. Copper (Cu+2) transport via diffusion (extracellular to periplasm), encoded by ompC [ECIAI1_2299] or phoE [ECIAI1_0280] or ompF [ECIAI1_0970] or ompN [ECIAI1_1376].
- N-Acetyl-D-galactosamine [extracellular space] ⇌ N-Acetyl-D-galactosamine [periplasm]. N-acetyl-D-galactosamine transport via diffusion (extracellular to periplasm), encoded by phoE [ECIAI1_0280] or ompF [ECIAI1_0970] or ompN [ECIAI1_1376] or ompC [ECIAI1_2299].
- Cu+ [extracellular space] ⇌ Cu+ [periplasm]. Copper (Cu+1) transport via diffusion (extracellular to periplasm), encoded by phoE [ECIAI1_0280] or ompF [ECIAI1_0970] or ompN [ECIAI1_1376] or ompC [ECIAI1_2299].
- Co2+ [extracellular space] ⇌ Co2+ [periplasm]. Cobalt (Co+2) transport via diffusion (extracellular to periplasm), encoded by phoE [ECIAI1_0280] or ompF [ECIAI1_0970] or ompN [ECIAI1_1376] or ompC [ECIAI1_2299].
- Hydrogen cyanide [extracellular space] ⇌ Hydrogen cyanide [periplasm]. Cyanide transport via diffusion (extracellular to periplasm), encoded by phoE [ECIAI1_0280] or ompF [ECIAI1_0970] or ompN [ECIAI1_1376] or ompC [ECIAI1_2299].
- Cyanate [extracellular space] ⇌ Cyanate [periplasm]. Cyanate transport via diffusion (extracellular to periplasm), encoded by phoE [ECIAI1_0280] or ompF [ECIAI1_0970] or ompN [ECIAI1_1376] or ompC [ECIAI1_2299].
- Cytidine [extracellular space] ⇌ Cytidine [periplasm]. Cytidine transport via diffusion (extracellular to periplasm), encoded by phoE [ECIAI1_0280] or ompF [ECIAI1_0970] or ompN [ECIAI1_1376] or ompC [ECIAI1_2299].
- D-Cysteine [extracellular space] ⇌ D-Cysteine [periplasm]. D-cysteine transport via diffusion (extracellular to periplasm), encoded by phoE [ECIAI1_0280] or ompF [ECIAI1_0970] or ompN [ECIAI1_1376] or ompC [ECIAI1_2299].
- D-Lactate [extracellular space] ⇌ D-Lactate [periplasm]. D-lactate transport via diffusion (extracellular to periplasm), encoded by phoE [ECIAI1_0280] or ompF [ECIAI1_0970] or ompN [ECIAI1_1376] or ompC [ECIAI1_2299].
- N-Acetyl-D-glucosamine 1-phosphate [extracellular space] ⇌ N-Acetyl-D-glucosamine 1-phosphate [periplasm]. N-acetyl-D-glucosamine 1-phosphate transport via diffusion (extracellular to periplasm), encoded by phoE [ECIAI1_0280] or ompF [ECIAI1_0970] or ompN [ECIAI1_1376] or ompC [ECIAI1_2299].
- L-Cysteine [extracellular space] ⇌ L-Cysteine [periplasm]. L-cysteine transport via diffusion (extracellular to periplasm), encoded by phoE [ECIAI1_0280] or ompF [ECIAI1_0970] or ompN [ECIAI1_1376] or ompC [ECIAI1_2299].
- D-Alanine [extracellular space] ⇌ D-Alanine [periplasm]. D-Alanine transport via diffusion (extracellular to periplasm), encoded by phoE [ECIAI1_0280] or ompF [ECIAI1_0970] or ompN [ECIAI1_1376] or ompC [ECIAI1_2299].
- N-Acetyl-D-glucosamine [extracellular space] ⇌ N-Acetyl-D-glucosamine [periplasm]. N-Acetyl-D-glucosamine transport via diffusion (extracellular to periplasm), encoded by phoE [ECIAI1_0280] or ompF [ECIAI1_0970] or ompN [ECIAI1_1376] or ompC [ECIAI1_2299].
- DAMP C10H12N5O6P [extracellular space] ⇌ DAMP C10H12N5O6P [periplasm]. DAMP transport via diffusion (extracellular to periplasm), encoded by phoE [ECIAI1_0280] or ompF [ECIAI1_0970] or ompN [ECIAI1_1376] or ompC [ECIAI1_2299].
- Dimethyl sulfoxide [extracellular space] ⇌ Dimethyl sulfoxide [periplasm]. Dimethyl sulfoxide transport via diffusion (extracellular to periplasm), encoded by phoE [ECIAI1_0280] or ompF [ECIAI1_0970] or ompN [ECIAI1_1376] or ompC [ECIAI1_2299].
- 1,5-Diaminopentane [extracellular space] ⇌ 1,5-Diaminopentane [periplasm]. 1,5-Diaminopentane transport via diffusion (extracellular to periplasm), encoded by phoE [ECIAI1_0280] or ompF [ECIAI1_0970] or ompN [ECIAI1_1376] or ompC [ECIAI1_2299].
- Dimethyl sulfide [extracellular space] ⇌ Dimethyl sulfide [periplasm]. Dimethyl sulfide transport via diffusion (extracellular to periplasm), encoded by phoE [ECIAI1_0280] or ompF [ECIAI1_0970] or ompN [ECIAI1_1376] or ompC [ECIAI1_2299].
- Dopamine [extracellular space] ⇌ Dopamine [periplasm]. Dopamine transport via diffusion (extracellular to periplasm), encoded by phoE [ECIAI1_0280] or ompF [ECIAI1_0970] or ompN [ECIAI1_1376] or ompC [ECIAI1_2299].
- Doxorubicin [extracellular space] ⇌ Doxorubicin [periplasm]. Doxorubicin transport via diffusion (extracellular to periplasm), encoded by ompN [ECIAI1_1376] or ompC [ECIAI1_2299] or ompF [ECIAI1_0970] or phoE [ECIAI1_0280].
- Decanoate (n-C10:0) [extracellular space] ⇌ Decanoate (n-C10:0) [periplasm]. Decanoate transport via diffusion (extracellular to periplasm), encoded by phoE [ECIAI1_0280] or ompF [ECIAI1_0970] or ompN [ECIAI1_1376] or ompC [ECIAI1_2299].
- D-Serine [extracellular space] ⇌ D-Serine [periplasm]. D-serine transport via diffusion (extracellular to periplasm), encoded by phoE [ECIAI1_0280] or ompF [ECIAI1_0970] or ompN [ECIAI1_1376] or ompC [ECIAI1_2299].
- N-Acetyl-D-mannosamine [extracellular space] ⇌ N-Acetyl-D-mannosamine [periplasm]. N-acetyl-D-mannosamine transport via diffusion (extracellular to periplasm), encoded by phoE [ECIAI1_0280] or ompF [ECIAI1_0970] or ompN [ECIAI1_1376] or ompC [ECIAI1_2299].
- DCMP C9H12N3O7P [extracellular space] ⇌ DCMP C9H12N3O7P [periplasm]. DCMP transport via diffusion (extracellular to periplasm), encoded by phoE [ECIAI1_0280] or ompF [ECIAI1_0970] or ompN [ECIAI1_1376] or ompC [ECIAI1_2299].
- DTMP C10H13N2O8P [extracellular space] ⇌ DTMP C10H13N2O8P [periplasm]. DTMP transport via diffusion (extracellular to periplasm), encoded by phoE [ECIAI1_0280] or ompF [ECIAI1_0970] or ompN [ECIAI1_1376] or ompC [ECIAI1_2299].
- DUMP C9H11N2O8P [extracellular space] ⇌ DUMP C9H11N2O8P [periplasm]. DUMP transport via diffusion (extracellular to periplasm), encoded by phoE [ECIAI1_0280] or ompF [ECIAI1_0970] or ompN [ECIAI1_1376] or ompC [ECIAI1_2299].
- N-Acetylmuramate [extracellular space] → N-Acetylmuramate [periplasm]. N-acetylmuramate transport via diffusion (extracellular to periplasm), encoded by phoE [ECIAI1_0280] or ompF [ECIAI1_0970] or ompN [ECIAI1_1376] or ompC [ECIAI1_2299].
- 2-Dehydro-3-deoxy-D-gluconate [extracellular space] ⇌ 2-Dehydro-3-deoxy-D-gluconate [periplasm]. 2-dehydro-3-deoxy-D-gluconate transport via diffusion (extracellular to periplasm), encoded by ompF [ECIAI1_0970] or ompN [ECIAI1_1376] or ompC [ECIAI1_2299] or phoE [ECIAI1_0280].
- DGMP C10H12N5O7P [extracellular space] ⇌ DGMP C10H12N5O7P [periplasm]. DGMP transport via diffusion (extracellular to periplasm), encoded by phoE [ECIAI1_0280] or ompF [ECIAI1_0970] or ompN [ECIAI1_1376] or ompC [ECIAI1_2299].
- Deoxyguanosine [extracellular space] ⇌ Deoxyguanosine [periplasm]. Deoxyguanosine transport via diffusion (extracellular to periplasm), encoded by phoE [ECIAI1_0280] or ompF [ECIAI1_0970] or ompN [ECIAI1_1376] or ompC [ECIAI1_2299].
- Dihydroxyacetone [extracellular space] ⇌ Dihydroxyacetone [periplasm]. Dihydroxyacetone transport via diffusion (extracellular to periplasm), encoded by phoE [ECIAI1_0280] or ompF [ECIAI1_0970] or ompN [ECIAI1_1376] or ompC [ECIAI1_2299].
- DIMP C10H12N4O7P [extracellular space] ⇌ DIMP C10H12N4O7P [periplasm]. DIMP transport via diffusion (extracellular to periplasm), encoded by phoE [ECIAI1_0280] or ompF [ECIAI1_0970] or ompN [ECIAI1_1376] or ompC [ECIAI1_2299].
- Deoxyinosine [extracellular space] ⇌ Deoxyinosine [periplasm]. Deoxyinosine transport via diffusion (extracellular to periplasm), encoded by phoE [ECIAI1_0280] or ompF [ECIAI1_0970] or ompN [ECIAI1_1376] or ompC [ECIAI1_2299].
- Ethanolamine [extracellular space] ⇌ Ethanolamine [periplasm]. Ethanolamine transport via diffusion (extracellular), encoded by phoE [ECIAI1_0280] or ompF [ECIAI1_0970] or ompN [ECIAI1_1376] or ompC [ECIAI1_2299].
- Fumarate [extracellular space] ⇌ Fumarate [periplasm]. Fumarate transport via diffusion (extracellular to periplasm), encoded by phoE [ECIAI1_0280] or ompF [ECIAI1_0970] or ompN [ECIAI1_1376] or ompC [ECIAI1_2299].
- Iron (Fe3+) [extracellular space] ⇌ Iron (Fe3+) [periplasm]. Iron (III) transport via diffusion (extracellular to periplasm), encoded by phoE [ECIAI1_0280] or ompF [ECIAI1_0970] or ompN [ECIAI1_1376] or ompC [ECIAI1_2299].
- Ethanesulfonate [extracellular space] ⇌ Ethanesulfonate [periplasm]. Ethanesulfonate transport via diffusion (extracellular to periplasm), encoded by phoE [ECIAI1_0280] or ompF [ECIAI1_0970] or ompN [ECIAI1_1376] or ompC [ECIAI1_2299].
- Fusidic acid [extracellular space] ⇌ Fusidic acid [periplasm]. Fusidic acid transport via diffusion (extracellular to periplasm), encoded by ompN [ECIAI1_1376] or ompC [ECIAI1_2299] or ompF [ECIAI1_0970] or phoE [ECIAI1_0280].
- Ethanol [extracellular space] ⇌ Ethanol [periplasm]. Ethanol transport via diffusion (extracellular to periplasm), encoded by phoE [ECIAI1_0280] or ompF [ECIAI1_0970] or ompN [ECIAI1_1376] or ompC [ECIAI1_2299].
- D-Glucose 1-phosphate [extracellular space] ⇌ D-Glucose 1-phosphate [periplasm]. D-glucose 1-phosphate transport via diffusion, encoded by phoE [ECIAI1_0280] or ompF [ECIAI1_0970] or ompN [ECIAI1_1376] or ompC [ECIAI1_2299].
- Sn-Glycero-3-phosphocholine [extracellular space] ⇌ Sn-Glycero-3-phosphocholine [periplasm]. Glycero-3-phosphocholine transport via diffusion (extracellular to periplasm), encoded by phoE [ECIAI1_0280] or ompF [ECIAI1_0970] or ompN [ECIAI1_1376] or ompC [ECIAI1_2299].
- Sn-Glycero-3-phosphoethanolamine [extracellular space] ⇌ Sn-Glycero-3-phosphoethanolamine [periplasm]. Glycero-3-phosphoethanolamine transport via diffusion (extracellular to periplasm), encoded by ompF [ECIAI1_0970] or ompN [ECIAI1_1376] or ompC [ECIAI1_2299] or phoE [ECIAI1_0280].
- Glycerophosphoglycerol [extracellular space] ⇌ Glycerophosphoglycerol [periplasm]. Glycerophoglycerol transport via diffusion (extracellular to periplasm), encoded by phoE [ECIAI1_0280] or ompF [ECIAI1_0970] or ompN [ECIAI1_1376] or ompC [ECIAI1_2299].
- Sn-Glycero-3-phospho-1-inositol [extracellular space] ⇌ Sn-Glycero-3-phospho-1-inositol [periplasm]. Glycero-3-phospho-1-inositol transport via diffusion (extracellular to periplasm), encoded by phoE [ECIAI1_0280] or ompF [ECIAI1_0970] or ompN [ECIAI1_1376] or ompC [ECIAI1_2299].
- Glycerophosphoserine [extracellular space] ⇌ Glycerophosphoserine [periplasm]. Glycerophosphserine transport via diffusion (extracellular to periplasm), encoded by phoE [ECIAI1_0280] or ompF [ECIAI1_0970] or ompN [ECIAI1_1376] or ompC [ECIAI1_2299].
- D-Fructose 6-phosphate [extracellular space] ⇌ D-Fructose 6-phosphate [periplasm]. Fructose 6-phosphate transport via diffusion (extracellular to periplasm), encoded by phoE [ECIAI1_0280] or ompF [ECIAI1_0970] or ompN [ECIAI1_1376] or ompC [ECIAI1_2299].
- D-Glucose 6-phosphate [extracellular space] ⇌ D-Glucose 6-phosphate [periplasm]. Glucose 6-phosphate transport via diffusion (extracellular to periplasm), encoded by phoE [ECIAI1_0280] or ompF [ECIAI1_0970] or ompN [ECIAI1_1376] or ompC [ECIAI1_2299].
- Alpha-D-Galactose 1-phosphate [extracellular space] ⇌ Alpha-D-Galactose 1-phosphate [periplasm]. D-galactose 1-phosphate transport via diffusion (extracellular to periplasm), encoded by phoE [ECIAI1_0280] or ompF [ECIAI1_0970] or ompN [ECIAI1_1376] or ompC [ECIAI1_2299].
- Beta D-Galactose [extracellular space] ⇌ Beta D-Galactose [periplasm]. Beta D-galactose transport via diffusion (extracellular to periplasm), encoded by phoE [ECIAI1_0280] or ompF [ECIAI1_0970] or ompN [ECIAI1_1376] or ompC [ECIAI1_2299].
- L-Galactonate [extracellular space] ⇌ L-Galactonate [periplasm]. L-galactonate transport via diffusion (extracellular to periplasm), encoded by ompC [ECIAI1_2299] or ompN [ECIAI1_1376] or ompF [ECIAI1_0970] or phoE [ECIAI1_0280].
- D-Galactonate [extracellular space] ⇌ D-Galactonate [periplasm]. D-galactonate transport via diffusion (extracellular to periplasm), encoded by phoE [ECIAI1_0280] or ompF [ECIAI1_0970] or ompN [ECIAI1_1376] or ompC [ECIAI1_2299].
- D-Galactarate [extracellular space] ⇌ D-Galactarate [periplasm]. D-galactarte transport via diffusion (extracellular to periplasm), encoded by phoE [ECIAI1_0280] or ompF [ECIAI1_0970] or ompN [ECIAI1_1376] or ompC [ECIAI1_2299].
- Formate [extracellular space] ⇌ Formate [periplasm]. Formate transport via diffusion (extracellular to periplasm), encoded by phoE [ECIAI1_0280] or ompF [ECIAI1_0970] or ompN [ECIAI1_1376] or ompC [ECIAI1_2299].
- Galactitol [extracellular space] ⇌ Galactitol [periplasm]. Galactitol transport via diffusion (extracellular to periplasm), encoded by phoE [ECIAI1_0280] or ompF [ECIAI1_0970] or ompN [ECIAI1_1376] or ompC [ECIAI1_2299].
- D-Galacturonate [extracellular space] ⇌ D-Galacturonate [periplasm]. D-galacturonate transport via diffusion (extracellular to periplasm), encoded by phoE [ECIAI1_0280] or ompF [ECIAI1_0970] or ompN [ECIAI1_1376] or ompC [ECIAI1_2299].
- Fructoselysine [extracellular space] ⇌ Fructoselysine [periplasm]. Fructoselysine transporter via diffusion (extracellular), encoded by phoE [ECIAI1_0280] or ompF [ECIAI1_0970] or ompN [ECIAI1_1376] or ompC [ECIAI1_2299].
- D-Fructuronate [extracellular space] ⇌ D-Fructuronate [periplasm]. D-fructuronate transport via diffusion (extracellular), encoded by phoE [ECIAI1_0280] or ompF [ECIAI1_0970] or ompN [ECIAI1_1376] or ompC [ECIAI1_2299].
- D-Galactose [extracellular space] ⇌ D-Galactose [periplasm]. D-galactose transport via diffusion (extracellular to periplasm), encoded by phoE [ECIAI1_0280] or ompF [ECIAI1_0970] or ompN [ECIAI1_1376] or ompC [ECIAI1_2299].
- D-Fructose [extracellular space] ⇌ D-Fructose [periplasm]. D-fructose transport via diffusion (extracellular to periplasm), encoded by phoE [ECIAI1_0280] or ompF [ECIAI1_0970] or ompN [ECIAI1_1376] or ompC [ECIAI1_2299].
- L-Fucose [extracellular space] ⇌ L-Fucose [periplasm]. L-fucose transport via diffusion (extracellular to periplasm), encoded by phoE [ECIAI1_0280] or ompF [ECIAI1_0970] or ompN [ECIAI1_1376] or ompC [ECIAI1_2299].
- D-Glucosamine 6-phosphate [extracellular space] ⇌ D-Glucosamine 6-phosphate [periplasm]. D-glucosamine 6-phosphate transport via diffusion (extracellular to periplasm), encoded by phoE [ECIAI1_0280] or ompF [ECIAI1_0970] or ompN [ECIAI1_1376] or ompC [ECIAI1_2299].
- D-Glucosamine [extracellular space] ⇌ D-Glucosamine [periplasm]. D-glucosamine transport via diffusion (extracellular to periplasm), encoded by phoE [ECIAI1_0280] or ompF [ECIAI1_0970] or ompN [ECIAI1_1376] or ompC [ECIAI1_2299].
- (R)-Glycerate [extracellular space] ⇌ (R)-Glycerate [periplasm]. D-glycerate transport via diffusion (extracellular to periplasm), encoded by phoE [ECIAI1_0280] or ompF [ECIAI1_0970] or ompN [ECIAI1_1376] or ompC [ECIAI1_2299].
- Gamma-butyrobetaine [extracellular space] ⇌ Gamma-butyrobetaine [periplasm]. Gamma-butyrobetaine transport via diffusion (extracellular to periplasm), encoded by phoE [ECIAI1_0280] or ompF [ECIAI1_0970] or ompN [ECIAI1_1376] or ompC [ECIAI1_2299].
- Glycolate C2H3O3 [extracellular space] ⇌ Glycolate C2H3O3 [periplasm]. Glycolate transport via diffusion (extracellular to periplasm), encoded by phoE [ECIAI1_0280] or ompF [ECIAI1_0970] or ompN [ECIAI1_1376] or ompC [ECIAI1_2299].
- GDP C10H12N5O11P2 [extracellular space] ⇌ GDP C10H12N5O11P2 [periplasm]. GDP transport via diffusion (extracellular to periplasm), encoded by ompN [ECIAI1_1376] or ompC [ECIAI1_2299] or ompF [ECIAI1_0970] or phoE [ECIAI1_0280].
- Glycerol [extracellular space] ⇌ Glycerol [periplasm]. Glycerol transport via diffusion (extracellular to periplasm), encoded by phoE [ECIAI1_0280] or ompF [ECIAI1_0970] or ompN [ECIAI1_1376] or ompC [ECIAI1_2299].
- D-Gluconate [extracellular space] ⇌ D-Gluconate [periplasm]. D-gluconate transport via diffusion (extracellular to periplasm), encoded by phoE [ECIAI1_0280] or ompF [ECIAI1_0970] or ompN [ECIAI1_1376] or ompC [ECIAI1_2299].
- D-Glucarate [extracellular space] ⇌ D-Glucarate [periplasm]. D-glucarate transport via diffusion (extracellular to periplasm), encoded by phoE [ECIAI1_0280] or ompF [ECIAI1_0970] or ompN [ECIAI1_1376] or ompC [ECIAI1_2299].
- D-Glucuronate 1-phosphate [extracellular space] ⇌ D-Glucuronate 1-phosphate [periplasm]. D-glucuronate 1-phosphate transport via diffusion (extracellular to periplasm), encoded by phoE [ECIAI1_0280] or ompF [ECIAI1_0970] or ompN [ECIAI1_1376] or ompC [ECIAI1_2299].
- D-Glucuronate [extracellular space] ⇌ D-Glucuronate [periplasm]. D-glucuronat transport via diffusion (extracellular to periplasm), encoded by phoE [ECIAI1_0280] or ompF [ECIAI1_0970] or ompN [ECIAI1_1376] or ompC [ECIAI1_2299].
- Glycine [extracellular space] ⇌ Glycine [periplasm]. Glycine transport via diffusion (extracellular to periplasm), encoded by phoE [ECIAI1_0280] or ompF [ECIAI1_0970] or ompN [ECIAI1_1376] or ompC [ECIAI1_2299].
- D-Glucose [extracellular space] ⇌ D-Glucose [periplasm]. Glucose transport via diffusion (extracellular to periplasm), encoded by phoE [ECIAI1_0280] or ompF [ECIAI1_0970] or ompN [ECIAI1_1376] or ompC [ECIAI1_2299].
- GMP C10H12N5O8P [extracellular space] ⇌ GMP C10H12N5O8P [periplasm]. GMP transport via diffusion (extracellular to periplasm), encoded by ompN [ECIAI1_1376] or ompC [ECIAI1_2299] or phoE [ECIAI1_0280] or ompF [ECIAI1_0970].
- Guanosine [extracellular space] ⇌ Guanosine [periplasm]. Guanosine transport via diffusion (extracellular to periplasm), encoded by phoE [ECIAI1_0280] or ompF [ECIAI1_0970] or ompN [ECIAI1_1376] or ompC [ECIAI1_2299].
- L-Glutamine [extracellular space] ⇌ L-Glutamine [periplasm]. L-glutamine transport via diffusion (extracellular to periplasm), encoded by phoE [ECIAI1_0280] or ompF [ECIAI1_0970] or ompN [ECIAI1_1376] or ompC [ECIAI1_2299].
- Oxidized glutathione [extracellular space] ⇌ Oxidized glutathione [periplasm]. Glutathione (ox) transport via diffusion (extracellular to periplasm), encoded by phoE [ECIAI1_0280] or ompF [ECIAI1_0970] or ompN [ECIAI1_1376] or ompC [ECIAI1_2299].
- L-Glutamate [extracellular space] ⇌ L-Glutamate [periplasm]. L-glutamate transport via diffusion (extracellular to periplasm), encoded by phoE [ECIAI1_0280] or ompF [ECIAI1_0970] or ompN [ECIAI1_1376] or ompC [ECIAI1_2299].
- D-Glyceraldehyde [extracellular space] ⇌ D-Glyceraldehyde [periplasm]. Glyceraldehyde transport via diffusion (extracellular to periplasm), encoded by phoE [ECIAI1_0280] or ompF [ECIAI1_0970] or ompN [ECIAI1_1376] or ompC [ECIAI1_2299].
- Reduced glutathione [extracellular space] ⇌ Reduced glutathione [periplasm]. Glutathione transport via diffusion (extracellular to periplasm), encoded by phoE [ECIAI1_0280] or ompF [ECIAI1_0970] or ompN [ECIAI1_1376] or ompC [ECIAI1_2299].
- Glycine betaine [extracellular space] ⇌ Glycine betaine [periplasm]. Glycine betaine transport via diffusion (extracellular to periplasm), encoded by phoE [ECIAI1_0280] or ompF [ECIAI1_0970] or ompN [ECIAI1_1376] or ompC [ECIAI1_2299].
- Glycerol 2-phosphate [extracellular space] ⇌ Glycerol 2-phosphate [periplasm]. Glycerol-2-phosphate transport via diffusion (extracellular to periplasm), encoded by ompC [ECIAI1_2299] or phoE [ECIAI1_0280] or ompF [ECIAI1_0970] or ompN [ECIAI1_1376].
- GTP C10H12N5O14P3 [extracellular space] ⇌ GTP C10H12N5O14P3 [periplasm]. GTP transport via diffusion (extracellular to periplasm), encoded by phoE [ECIAI1_0280] or ompF [ECIAI1_0970] or ompN [ECIAI1_1376] or ompC [ECIAI1_2299].
- Glycerol 3-phosphate [extracellular space] ⇌ Glycerol 3-phosphate [periplasm]. Glycerol-3-phosphate transport via diffusion (extracellular to periplasm), encoded by phoE [ECIAI1_0280] or ompF [ECIAI1_0970] or ompN [ECIAI1_1376] or ompC [ECIAI1_2299].
- 3-hydroxycinnamic acid [extracellular space] ⇌ 3-hydroxycinnamic acid [periplasm]. 3-hydroxycinnamic acid transport via diffusion (extracellular to periplasm), encoded by phoE [ECIAI1_0280] or ompF [ECIAI1_0970] or ompN [ECIAI1_1376] or ompC [ECIAI1_2299].
- Hydrogen peroxide [extracellular space] ⇌ Hydrogen peroxide [periplasm]. Hydrogen peroxide transport via diffusion (external), encoded by phoE [ECIAI1_0280] or ompF [ECIAI1_0970] or ompN [ECIAI1_1376] or ompC [ECIAI1_2299].

Subsystem: Transport, Outer Membrane Porin